MNXR159623: 1,2-diacylglycerol 3-beta-D-glucose epimerase(n-C18 0)

Reaction: 3-D-glucosyl-1,2-Diacylglycerol (n-C18 0) (MNXM1091598) = 1,2-Diacyl-3-beta-D-galactosyl-sn-glycerol (n-C18 0) (MNXM146471)
Not balanced or not checked.
Compounds:
- 3-D-glucosyl-1,2-Diacylglycerol (n-C18 0) (MNXM1091598; biggM:12mgdg180)
- 1,2-Diacyl-3-beta-D-galactosyl-sn-glycerol (n-C18 0) (MNXM146471; biggM:mgdg180)

The same reaction in each source database:
- BiGG MGDGE180 (1,2-diacylglycerol 3-beta-D-glucose epimerase(n-C18 0)): 1,2-Diacyl-3-beta-D-galactosyl-sn-glycerol (n-C18 0) = 3-D-glucosyl-1,2-Diacylglycerol (n-C18 0)
